7 reactions in ModelSEED biochemistry, ordered through shared intermediates.

1. Lycopene + Acceptor <=> 3,4-Dehydrolycopene + Donor-H2
  all-trans-lycopene desaturase, rxn22283
2. 3,4-Dehydrolycopene => Torulene
  RXN-11976.c, rxn22285; EC 2.5.1.32
3. O2 + Torulene => 3-Methylbut-2-enal + 4'-Apo-beta,psi-caroten-4'-al
  torulene:oxygen 4',5'-oxidoreductase (bond-cleaving), rxn16624; EC 1.13.11.59
4. H2O + NAD + 4'-Apo-beta,psi-caroten-4'-al => NADH + 2 H+ + Neurosporaxanthin
  4'-apo-beta,psi-carotenal:NAD+ oxidoreductase, rxn16625; EC 1.2.1.-, 1.2.1.82; dG'0 -8.6 +/- 0.4 kcal/mol (eQuilibrator)
5. 3,4-Dehydrolycopene => apo-4'-lycopenal
  RXN-11999.c, rxn22301
6. H2O + apo-4'-lycopenal + NAD-P-OR-NOP <=> NADPH + H+ + apo-4'-lycopenoate
  RXN-12000.c, rxn22302; EC 1.2.1.-
7. apo-4'-lycopenoate => Neurosporaxanthin
  RXN-12001.c, rxn22304; EC 2.5.1.-

The MetaCyc pathway above is neurosporaxanthin biosynthesis.
Classes: Apocarotenoid Biosynthesis; C40 Carotenoid Biosynthesis; Tetraterpenoid Biosynthesis; Carotenoid Biosynthesis; Terpenoid Biosynthesis; Secondary Metabolite Biosynthesis